(Gal)4 (GlcNAc)6 (LFuc)1 (Man)3
KEGG glycan G00368

Properties
- Mass: 2518.3
- Composition: (Gal)4 (GlcNAc)6 (LFuc)1 (Man)3

References
- Wuttke M et al. Structural characterization of human recombinant and bone-derived bone sialoprotein. Functional implications for cell attachment and hydroxyapatite binding. J Biol Chem 276:36839-48 (2001) PMID:11459848
